Pathway: L-homocysteine biosynthesis
Organism: Saccharomyces cerevisiae (strain ATCC 204508 / S288c) (Baker's yeast)

Class: Amino-acid biosynthesis

Sub-pathway: L-homocysteine from S-adenosyl-L-homocysteine
Step 1 of 1: Adenosylhomocysteinase, gene SAH1 (YER043C), UniProt P39954, EC 3.13.2.1
  S-adenosyl-L-homocysteine + H2O = L-homocysteine + adenosine [RHEA:21708]
  Cofactors: NAD(+)
  Function: Adenosylhomocysteine is a competitive inhibitor of S-adenosyl-L-methionine-dependent methyl transferase reactions; therefore adenosylhomocysteinase may play a key role in the control of methylations via regulation of the intracellular concentration of adenosylhomocysteine.
